Mechlorethamine Predicted Metabolism Pathway (SMP0174595, PW176270)

Organism: Homo sapiens
Category: Metabolic

Description:
Metabolites of Mechlorethamine are predicted with biotransformer.

Proteins:
Cytochrome P450 3A4 (CYP3A4, P08684)

Compounds and other labels in the diagram:
Liver; Mechlorethamine

References:
PMID 35536252, PMID 11181494, PMID 3460094, PMID 3267210